MetaCyc pathway: sucrose degradation III (sucrose invertase)

8 reactions in ModelSEED biochemistry, ordered through shared intermediates.

1. rxn01169 | ATP:beta-D-glucose 6-phosphotransferase | ATP + beta-D-Glucose <=> ADP + H+ + beta-D-Glucose 6-phosphate | EC 2.7.1.1, 2.7.1.2; dG'0 -3.3 +/- 0.3 kcal/mol (openTECR)
2. rxn02380 | beta-D-Glucose 6-phosphate ketol-isomerase | beta-D-Glucose 6-phosphate <=> D-fructose-6-phosphate | EC 5.3.1.9; dG'0 0.7 +/- 0.3 kcal/mol (openTECR)
3. rxn15069 | sucrose alpha-glucohydrolase | H2O + Sucrose => alpha-D-Glucose + beta-D-Fructose | EC 3.2.1.20, 3.2.1.26, 3.2.1.48; dG'0 -5.0 +/- 0.7 kcal/mol (eQuilibrator)
4. rxn15435 | ATP:D-fructose 6-phosphotransferase | ATP + beta-D-Fructose <=> ADP + H+ + beta-D-Fructose 6-phosphate | EC 2.7.1.1, 2.7.1.4; dG'0 -3.8 +/- 1.5 kcal/mol (dGPredictor)
5. rxn20522 | glucose-6-phosphate isomerase | beta-D-Glucose 6-phosphate <=> beta-D-Fructose 6-phosphate | EC 5.3.1.9; dG'0 0.7 +/- 0.3 kcal/mol (openTECR)
6. rxn33838 | Glucose 6 Phosphate Isomerase | D-glucose-6-phosphate <=> beta-D-Fructose 6-phosphate | EC 5.3.1.9; dG'0 0.7 +/- 0.3 kcal/mol (openTECR)
7. rxn41127 | unnamed reaction | H2O + Sucrose => D-Glucose + beta-D-Fructose | EC 3.2.1.26, 3.2.1.48; dG'0 -5.2 +/- 0.5 kcal/mol (eQuilibrator)
8. rxn00216 | ATP:D-glucose 6-phosphotransferase | ATP + D-Glucose <=> ADP + H+ + D-glucose-6-phosphate | EC 2.7.1.1, 2.7.1.2; dG'0 -3.3 +/- 0.3 kcal/mol (openTECR)

Classes: Sucrose Degradation; Sugar Degradation; Carbohydrate Degradation; Degradation/Utilization/Assimilation

Contains: D-sorbitol biosynthesis I